atypical dual specificity phosphatase
KEGG ortholog K14165
EC: 3.1.3.16, 3.1.3.48

## Diseases
  Progressive myoclonic epilepsy (H00810)
  Anaplastic large-cell lymphoma (H01601)
  Peripheral T cell lymphoma (H01892)
  Myoclonic epilepsy of Lafora (H01994)
  Neurodevelopmental disorder with structural brain abnormalities (H02470)

## Functional classification
  KEGG Orthology (KO) > Brite Hierarchies > Protein families: metabolism > Protein phosphatases and associated proteins
  Enzymes > 3. Hydrolases > 3.1  Acting on ester bonds > 3.1.3  Phosphoric-monoester hydrolases > 3.1.3.16  protein-serine/threonine phosphatase
  Enzymes > 3. Hydrolases > 3.1  Acting on ester bonds > 3.1.3  Phosphoric-monoester hydrolases > 3.1.3.48  protein-tyrosine-phosphatase
  Protein phosphatases and associated proteins > Protein tyrosine phosphatases (PTPs) > Class I PTPs (Dual specificity phosphatases) > Atypical DSPs

## Genes in model organisms
  Homo sapiens (human): DUSP14, PTPMT1, 124907782, DUSP15, DUSP13A, DUSP19, DUSP18, DUSP28, DUSP29, DUSP13B, DUSP23, DUSP22, DUSP21, DUSP26, EPM2A, DUSP11, STYXL2
  Mus musculus (house mouse): Dusp22, Dusp13a, Epm2a, Styxl2, Dusp15, Dusp13b, Dusp29, Dusp14, Ptpmt1, Dusp26, Dusp28, Dusp19, Dusp23, Dusp11, Dusp21, Dusp18
  Drosophila melanogaster (fruit fly): CG10089, PTPMT1, CG13197, CG15528, Mkp, CG7378
  Caenorhabditis elegans (nematode): C04F12.8, F26A3.4, F28C6.8, pir-2, pir-1, Y54F10BM.13
  Arabidopsis thaliana (thale cress): PHS1
  Rattus norvegicus (rat): Epm2a, Dusp13a, Ptpmt1, Dusp11, Dusp21, Dusp18, Dusp26, Dusp19, Dusp14, Dusp23, Dusp13b, Dusp29, Dusp22, Dusp15, Dusp14l1, Styxl2, Dusp28
  Danio rerio (zebrafish): dusp22b, si:ch211-223p8.8, si:ch1073-184j22.2, dusp28, 100150565, 100535237, epm2a, 141376903, dusp23a, dusp19b, dusp23b, dusp22a, dusp14, dusp11, zgc:153981, ptpmt1, dusp13a, dusp26, dusp29, styxl2, dusp19a
  Oryza sativa japonica (Japanese rice): 4326496, 4327772

## Cross-references
  GO: 0008138 0004725

## References
  Patterson KI et al. Dual-specificity phosphatases: critical regulators with diverse cellular targets. Biochem J 418:475-89 (2009) doi:10.1042/BJ20082234
  Garyali P et al. The malin-laforin complex suppresses the cellular toxicity of misfolded proteins by promoting their degradation through the ubiquitin-proteasome system. Hum Mol Genet 18:688-700 (2009) doi:10.1093/hmg/ddn398
  Deshpande T et al. Human PIR1 of the protein-tyrosine phosphatase superfamily has RNA 5'-triphosphatase and diphosphatase activities. J Biol Chem 274:16590-4 (1999) doi:10.1074/jbc.274.23.16590
  Alonso A et al. VHY, a novel myristoylated testis-restricted dual specificity protein phosphatase related to VHX. J Biol Chem 279:32586-91 (2004) doi:10.1074/jbc.M403442200
